Reaction: H2O + CP-65207 <-> Substituted beta-amino acid (SABIO-RK)
MetaNetX Reaction: MNXR129554

Aeromonas hydrophila: beta-lactamase (EC 3.5.2.6).
  - CP-65207 + H2O => Substituted beta-amino acid; rate law Michaelis-Menten; recombinant; pH 6.5, 30 °C; Km(CP-65207) 0.000195 ± 5e-06 M, kcat/Km(CP-65207) 1.45e+05 M^-1 s^-1, kcat 28 s^-1
Bacillus cereus: beta-lactamase (EC 3.5.2.6).
  - CP-65207 + H2O => Substituted beta-amino acid; rate law Michaelis-Menten; recombinant; pH 6.5, 30 °C; kcat 150 s^-1, kcat/Km(CP-65207) 4.55e+05 M^-1 s^-1, Km(CP-65207) 0.00033 ± 1e-05 M
Stenotrophomonas maltophilia: beta-lactamase (EC 3.5.2.6).
  - H2O + CP-65207 => Substituted beta-amino acid; rate law Michaelis-Menten; pH 6.5, 30 °C; kcat 10 s^-1, concentration(Nitrocefin) 0.0002 M, Km(CP-65207) 9e-06 ± 1e-07 M, kcat/Km(CP-65207) 1.1e+06 M^-1 s^-1